An enzyme

[Reaction]
* 2-dehydro-3-deoxy-D-arabinonate = 2,5-dioxopentanoate + H2O

[Reactions in KEGG]
* 2-Dehydro-3-deoxy-D-xylonate <=> 2,5-Dioxopentanoate + H2O (R09186)

[Substrates]
* 2-dehydro-3-deoxy-D-arabinonate

[Products]
* 2,5-dioxopentanoate; H2O

[Pathways]
* Pentose and glucuronate interconversions (map00040)
* Ascorbate and aldarate metabolism (map00053)
* Metabolic pathways (map01100)

Name of this enzyme: 2-dehydro-3-deoxy-D-arabinonate dehydratase
EC 4.2.1.141
Class: Lyases > Carbon-oxygen lyases > Hydro-lyases
Systematic name: 2-dehydro-3-deoxy-D-arabinonate hydro-lyase (2,5-dioxopentanoate-forming)

[Comment]
* The enzyme participates in pentose oxidation pathways that convert pentose sugars to the tricarboxylic acid cycle intermediate 2-oxoglutarate.

[Orthologs]
* 2-dehydro-3-deoxy-D-arabinonate dehydratase (kdaD, xacE, K14259)

[History]
* EC 4.2.1.141 created 2013

[References]
* Brouns SJ et al. Identification of the missing links in prokaryotic pentose oxidation pathways: evidence for enzyme recruitment. J Biol Chem 281:27378-88 (2006) PMID:16849334
* Brouns SJ et al. Structural insight into substrate binding and catalysis of a novel 2-keto-3-deoxy-D-arabinonate dehydratase illustrates common mechanistic features  of the FAH superfamily. J Mol Biol 379:357-71 (2008) PMID:18448118
* Johnsen U et al. D-xylose degradation pathway in the halophilic archaeon Haloferax volcanii. J Biol Chem 284:27290-303 (2009) PMID:19584053
